Ortholog: chromatin structure-remodeling complex subunit RSC9
KEGG ortholog K11763
Symbol: RSC9

[Functional classification]
KEGG Orthology (KO) > Brite Hierarchies > Protein families: genetic information processing > Transcription machinery
KEGG Orthology (KO) > Brite Hierarchies > Protein families: genetic information processing > Chromosome and associated proteins
Transcription machinery > Eukaryotic type > RNA polymerase II system > Coactivators > RSC complex
Chromosome and associated proteins > Eukaryotic type > Chromatin remodeling factors > RSC complex

[Genes in model organisms]
Saccharomyces cerevisiae (budding yeast): RSC9
Schizosaccharomyces pombe (fission yeast): rsc9

[References]
Saha A et al. Chromatin remodeling by RSC involves ATP-dependent DNA translocation. Genes Dev 16:2120-34 (2002) PMID:12183366
